regulators of bone mineralization
Signed pathway graph from BioCarta. Organism: Homo sapiens.

- ALPL activates or gives rise to (+) PI
- ATP activates or gives rise to (+) PPi; AMP
- PPi activates or gives rise to (+) PI
- PPi activates transcription of (+) SPP1
- PPi represses transcription of (-) Hydroxyapatite; ENPP1; ANKH
- PI activates transcription of (+) Hydroxyapatite
- ANKH activates or gives rise to (+) PPi
- SPP1 represses transcription of (-) Hydroxyapatite
- ENPP1 activates or gives rise to (+) AMP
- Hydroxyapatite/BSP/collagen IV/TNAP/NPP1 is a complex of ENPP1, ALPL, collagen IV, IBSP, Hydroxyapatite
- Hydroxyapatite/BSP/collagen IV/TNAP/NPP1 activates or gives rise to (+) Hydroxyapatite/BSP/collagen IV/TNAP/NPP1

Genes (5): ALPL, ANKH, ENPP1, IBSP, SPP1